Regulon: ModE regulon
Species: Shewanella sp ANA-3
Database: RegPrecise 3
Biological process: Molybdopterin biosynthesis; Molybdenum homeostasis
Effector: Molybdate
Regulator family: ModE
Regulator locus tag: Shewana3_0744
Regulog: ModE - Shewanellaceae
Regulator type: Transcription factor
Regulation mode: repressor
Size: 4 genes in 2 operons
Method: comparative genomics reconstruction; positions are relative to the first gene's start codon

Regulated operons:
- modE. Site: ATCGTTATATACCAATCTATATATCGGT at -178 (score 5.9). Genes: modE (Shewana3_0744): Molybdate-responsive transcriptional regulator ModE.
- modA2-modB2-modC2. Site: ACCGATATATAGATTGGTATATAACGAT at -52 (score 5.9). Genes: modA2 (Shewana3_0743): Molybdenum ABC transporter, periplasmic molybdenum-binding protein ModA (TC 3.A.1.8.1); modB2 (Shewana3_0742): Molybdenum transport system permease protein ModB (TC 3.A.1.8.1); modC2 (Shewana3_0741): Molybdenum transport ATP-binding protein ModC (TC 3.A.1.8.1).
